HHEX (hematopoietically expressed homeobox)
Homo sapiens, CollecTRI

Content: signed transcription factor to target gene interactions collected from curated and text-mined resources

Activated targets (7):
- PKLR (pyruvate kinase L/R): GEREDB; PMID 16146628
- HHEX (hematopoietically expressed homeobox): ExTRI, NTNU curated; PMID 10101294, 12270938, 12655000, 15062550, 21215263, 22874537
- MYH10 (myosin heavy chain 10): ExTRI, GEREDB; PMID 11139473, 11795310
- SLC5A5 (solute carrier family 5 member 5): ExTRI, TRRUST; PMID 16854221
- HNF4A (hepatocyte nuclear factor 4 alpha): TRRUST; PMID 22068426
- ACTA2 (actin alpha 2, smooth muscle): GEREDB; PMID 15242862
- TAGLN (transgelin): ExTRI, GEREDB, NTNU curated; PMID 15242862

Repressed targets (4):
- NOS2 (nitric oxide synthase 2): GEREDB; PMID 18275839
- TLE4 (TLE family member 4, transcriptional corepressor): GEREDB; PMID 16936074
- CER1 (cerberus 1, DAN family BMP antagonist): GEREDB; PMID 10804173
- VEGFA (vascular endothelial growth factor A): ExTRI, NTNU curated; PMID 22874537

Targets with no sign in the literature, counted as activated by default (18):
- ESM1 (endothelial cell specific molecule 1): ExTRI; PMID 16764824
- CD81 (CD81 molecule): ExTRI; PMID 23665349
- PPIG (peptidylprolyl isomerase G): ExTRI; PMID 22068426
- TLE1 (TLE family member 1, transcriptional corepressor): ExTRI, TRRUST; PMID 15187083
- FGF2 (fibroblast growth factor 2): ExTRI; PMID 11551904
- SLC10A1 (solute carrier family 10 member 1): ExTRI; PMID 10915644
- CSNK2A2 (casein kinase 2 alpha 2): ExTRI; PMID 22844093
- KDR (kinase insert domain receptor): ExTRI, GEREDB; PMID 15016828, 20176809
- TG (thyroglobulin): ExTRI; PMID 10871399
- TLE5 (TLE family member 5, transcriptional modulator): ExTRI; PMID 15187083
- CSNK2A1 (casein kinase 2 alpha 1): ExTRI; PMID 22844093
- WNT2 (Wnt family member 2): ExTRI; PMID 21215263
- CTSG (cathepsin G): ExTRI; PMID 22874537
- FLT1 (fms related receptor tyrosine kinase 1): ExTRI; PMID 20176809, 22844093, 22874537
- GSC (goosecoid homeobox): ExTRI; PMID 18755198
- ABL1 (ABL proto-oncogene 1, non-receptor tyrosine kinase): ExTRI; PMID 22874537
- BCR (BCR activator of RhoGEF and GTPase): ExTRI; PMID 22874537
- SRC (SRC proto-oncogene, non-receptor tyrosine kinase): ExTRI; PMID 22874537
